E3 ubiquitin ligases and deubiquitinating enzymes in hepatocellular carcinoma
The role of e3 ubiquitin ligases and deubiquitinating enzymes in hepatocellular carcinoma. Lei Wang, et al. Cell Biol Toxicol. 2026 May 9;42(1). PMC13323521, F4

Mechanistic Role of the Wnt/β-catenin signaling pathway in Ubiquitination

Automatic matches of the figure's words to Homo sapiens gene names (unchecked): ITCH, APC, TRIM56, SIAH1, TRIM37
